PTGDS (Homo sapiens): relations recorded in Comparative Toxicogenomics Database
Pathway Commons computed the links between genes from records about chemicals. Many just mean that two genes share a chemical or a treatment in the cited papers.

PTGDS catalyses a step that precedes the step catalysed by CYP1A1 [PMID 10874126, 16386710]; CYP26A1 [PMID 12091498, 16386710, 17460545, 25492813]; CYP2C8 [PMID 10874126, 16386710]; CYP2C9 [PMID 10874126, 16386710]; CYP3A4 [PMID 10874126, 16386710].
PTGDS changes the state of AKR1C3 [PMID 16386710, 32588086]; ALB [PMID 16386710, 16569428, 16608438, 17184834, 17217919]; AMBP [PMID 16386710, 16461020]; ANGPT2 [PMID 16386710, 17170094]; APOA2 [PMID 8668150, 16386710]; APOD [PMID 16386710, 28182653]; APP [PMID 16386710, 17199430, 19476501]; AREG [PMID 16386710, 17763283]; ATG12 [PMID 16386710, 28978663]; ATG5 [PMID 16386710, 28978663]; BAX [PMID 16242776, 16386710]; BID [PMID 16386710, 18098270]; BTG2 [PMID 16386710, 16782888]; CAMK2G [PMID 16386710, 17431504]; CASP3 [PMID 15703382, 16135400, 16242776, 16291826, 16386710, 16568081 and 9 more]; CASP7 [PMID 16166294, 16386710]; CASP8 [PMID 16135400, 16242776, 16386710, 18098270]; CASP9 [PMID 16166294, 16386710, 16826196, 17387344, 17701358, 22043816]; CCNA2 [PMID 12012012, 16386710]; CCNE1 [PMID 16386710, 16765349, 16766008]; CCNH [PMID 16386710, 16935935]; CD1D [PMID 16386710, 17392484]; CDK2 [PMID 12012012, 16386710, 16765349, 16766008]; CEBPA [PMID 16226872, 16325577, 16386710, 16608438]; CEBPB [PMID 16352814, 16386710, 17656649, 19690170].
PTGDS changes the state of CEBPE [PMID 16386710, 17431504]; CRABP2 [PMID 15958702, 16386710, 16919229, 16979656, 17387344]; CREBBP [PMID 16386710, 16417649, 16757381, 17307735]; CRIPTO [PMID 16386710, 16954206]; CRIPTO3 [PMID 16386710, 16954206]; CXCL12 [PMID 16386710, 17656649]; CXCL16 [PMID 16142401, 16386710]; CXCL8 [PMID 16386710, 17235257, 17763283]; CYP26A1 [PMID 16386710, 21906690]; CYP26B1 [PMID 16386710, 21906690]; CYP26C1 [PMID 16386710, 21906690]; CYP7A1 [PMID 16386710, 30709899]; DAXX [PMID 16386710, 19690170]; DFFA [PMID 16386710, 17701358, 17960384]; DPYSL2 [PMID 16386710, 17229153]; DRD2 [PMID 16386710, 26655721]; FOLR2 [PMID 16386710, 16740727]; FOS [PMID 16386710, 30709899]; GDNF [PMID 16386710, 16849523]; H3-4 [PMID 15959780, 16386710]; H4C1 [PMID 16386710, 17079450]; H4C11 [PMID 16386710, 17079450]; H4C12 [PMID 16386710, 17079450]; H4C13 [PMID 16386710, 17079450]; H4C14 [PMID 16386710, 17079450].
PTGDS changes the state of H4C15 [PMID 16386710, 17079450]; H4C16 [PMID 16386710, 17079450]; H4C2 [PMID 16386710, 17079450]; H4C3 [PMID 16386710, 17079450]; H4C4 [PMID 16386710, 17079450]; H4C5 [PMID 16386710, 17079450]; H4C6 [PMID 16386710, 17079450]; H4C8 [PMID 16386710, 17079450]; H4C9 [PMID 16386710, 17079450]; HAS2 [PMID 16386710, 17307735]; HGF [PMID 11223164, 16386710, 17170094]; HNF4A [PMID 16386710, 30709899]; IFNG [PMID 11970994, 16386710, 16872382]; IGF2 [PMID 16386710, 16680587]; IGF2R [PMID 16386710, 16680587]; IL10 [PMID 16386710, 16872382, 17209053]; IL12A [PMID 16386710, 17118196]; IL12B [PMID 16386710, 17118196]; IL1B [PMID 16386710, 26892147]; IL2 [PMID 12421932, 16386710]; IL4 [PMID 16386710, 16872382]; IL6 [PMID 16386710, 17763283]; INS [PMID 16386710, 16473924]; IRF1 [PMID 16386710, 16530516]; ITGAV [PMID 11369141, 11718225, 16386710].
PTGDS changes the state of ITGB1 [PMID 11369141, 11718225, 16386710]; JUN [PMID 16386710, 30709899]; LCN1 [PMID 16386710, 16461020]; LCN2 [PMID 16386710, 16671099]; MAPT [PMID 16386710, 16417947, 26655721]; MED1 [PMID 16386710, 17307735]; MIR223 [PMID 16325577, 16386710]; MMP2 [PMID 16386710, 21274875, 24374174]; NCOA1 [PMID 15578590, 16386710]; NCOA2 [PMID 15578590, 16386710]; NCOA3 [PMID 15578590, 16386710, 16456540, 17307735]; NFIA [PMID 16325577, 16386710]; NOS2 [PMID 16386710, 17306764]; NPHS1 [PMID 12660332, 16386710]; NPM1 [PMID 16386710, 17318229]; NR1I3 [PMID 16386710, 31312845]; NR4A1 [PMID 14592536, 16386710]; NR6A1 [PMID 16386710, 16954206]; OBP2A [PMID 16386710, 16461020]; PARP1 [PMID 14519626, 16168621, 16386710, 16826196, 17387344, 21626648 and 2 more]; PAX3 [PMID 16386710, 17229153]; PCNA [PMID 16055921, 16386710]; PDK4 [PMID 16386710, 16757381]; PML [PMID 12130515, 16386710, 16935935, 28130038]; POU2F1 [PMID 16352814, 16386710].
PTGDS changes the state of PPARG [PMID 14506281, 16386710]; PPP2CA [PMID 16206244, 16386710]; PRAME [PMID 16179254, 16386710]; PRMT1 [PMID 16386710, 16782888]; PTK2 [PMID 11369141, 12431242, 14519626, 15688020, 16168621, 16196285 and 20 more]; RARA [PMID 1318502, 12130515, 14592536, 15171703, 15578590, 16055921 and 14 more]; RARB [PMID 15958702, 15959780, 16386710, 16740727, 17079450, 17387344 and 1 more]; RARG [PMID 1318502, 9144408, 12504905, 15615532, 16386710, 16417947 and 8 more]; RB1 [PMID 16226872, 16386710]; RBL2 [PMID 16206244, 16386710]; RBP1 [PMID 16386710, 17079450]; RBP4 [PMID 16386710, 16461020]; RORB [PMID 16386710, 31195007]; RXRA [PMID 14592536, 15171703, 16386710, 16757381, 16946489, 17306764 and 6 more]; RXRB [PMID 15958702, 16386710, 23843199]; RXRG [PMID 16386710, 23843199]; SAT1 [PMID 14506281, 16386710]; SCN2A [PMID 16386710, 26655721]; SIN3A [PMID 16386710, 16782888]; SLCO1A2 [PMID 16386710, 22474172]; SNAP25 [PMID 16386710, 26655721]; SP1 [PMID 16386710, 16740727, 16757381, 17307735]; SPI1 [PMID 16352814, 16386710]; SPTAN1 [PMID 16386710, 16826196]; TFAP2A [PMID 16386710, 17229153, 17318229].
PTGDS changes the state of TGFA [PMID 16386710, 16473924]; TGFB1 [PMID 16386710, 17098229]; TGFB2 [PMID 15970678, 16386710, 16473924]; THRB [PMID 16386710, 31566444]; TP53 [PMID 15674351, 16386710]; TUBB3 [PMID 16386710, 26655721]; VDR [PMID 16386710, 22474172]; VEGFA [PMID 16096774, 16116481, 16386710, 17170094, 19910455]; XAF1 [PMID 16386710, 16530516]; ZMYND8 [PMID 16386710, 26655721].
PTGDS controls production of all-trans-retinoic acid [PMID 16386710].
PTGDS has its state changed by AGL [PMID 24700805, 24802182]; AHR [PMID 8738555, 24802182]; ALDH1A1 [PMID 16461020, 22043816, 27793605]; ALDH1A2 [PMID 10862743, 12547725, 16166285, 16368932, 16461020, 16818722 and 5 more]; ALDH1A3 [PMID 16207763, 16461020, 16836633, 17473173, 17526768, 18831967 and 2 more]; CYP26A1 [PMID 16461020, 18059332, 22043816]; CYP26B1 [PMID 16461020, 22043816, 29379198]; DEK [PMID 24802182, 28558019]; ESR1 [PMID 24802182, 31520823]; FAM66C [PMID 24802182, 34418280]; FGF21 [PMID 15902306, 24802182]; G3BP1 [PMID 24802182, 35945655]; HCAR2 [PMID 16386710, 16461020, 22043816]; HCAR3 [PMID 16386710, 16461020, 22043816]; HMOX1 [PMID 16461020, 21660147, 22043816]; HNF1B [PMID 24802182, 32623698]; IGF1 [PMID 24802182, 29330302]; INS [PMID 3511099, 7956951, 8725009, 8895337, 9589670, 11162573 and 20 more]; KCND2 [PMID 24802182, 34418280]; LPL [PMID 20628023, 24802182]; LRAT [PMID 16461020, 18316031]; MIR23B [PMID 24802182, 34418280]; NAT2 [PMID 24802182]; NR0B2 [PMID 22062806, 24802182]; NR1I2 [PMID 24204015, 24802182, 26616219].
PTGDS has its state changed by NUPR1 [PMID 16822955, 24802182]; PKM [PMID 22574221, 24802182]; PON2 [PMID 16185677, 24802182]; PPARA [PMID 20404010, 24802182]; PPARG [PMID 16461020, 22043816, 24802182, 32623698]; PTGS1 [PMID 16386710, 16461020, 22043816]; RBP1 [PMID 16150442, 16461020]; RBP4 [PMID 24802182, 31228551]; RDH10 [PMID 16461020, 16982809, 22043816]; RDH12 [PMID 16269441, 16461020]; RETN [PMID 14671216, 24802182]; RNASEL [PMID 24651439, 24802182]; RPE65 [PMID 16150724, 16461020]; SDR16C5 [PMID 16461020, 22043816, 27793605]; SGK2 [PMID 24204015, 24802182]; SLC2A1 [PMID 21265952, 23615963, 24802182]; SLC5A1 [PMID 23927891, 24802182]; STRA6 [PMID 16461020, 18316031]; TNF [PMID 7956951, 20943792, 24802182]; YWHAZ [PMID 24802182, 35945655].
PTGDS is affected by (-)-epigallocatechin 3-gallate [PMID 22079256]; 2,3,7,8-tetrachlorodibenzodioxine [PMID 21296121]; 5-aza-2'-deoxycytidine [PMID 21095227]; 8-anilinonaphthalene-1-sulfonic acid; DAUDA; Glucose [PMID 24802182]; Selenium [PMID 19244175]; Vitamin E [PMID 19244175]; acteoside; aldehyde [PMID 25014914]; all-trans-retinoic acid; all-trans-retinol; amentoflavone; bisphenol A [PMID 32753632]; butanal [PMID 26079696]; calcitriol [PMID 26485663]; celecoxib [PMID 23943857]; cyclosporin A [PMID 27989131]; doxorubicin [PMID 29803840, 32289291]; enniatin [PMID 30227181]; hinokiflavone; hydrogen peroxide [PMID 32949572]; isotretinoin [PMID 20436886]; lead(0) [PMID 28903495]; mifepristone [PMID 17584828].
PTGDS is affected by nickel atom [PMID 25583101]; ochratoxin A [PMID 29098329]; paraquat [PMID 22043816]; pentanal [PMID 26079696]; potassium chromate [PMID 22079256]; propanal [PMID 26079696]; ricinoleic acid; sunitinib [PMID 31533062]; triclosan [PMID 30510588]; valproic acid [PMID 15901671, 25979313, 28001369, 29154799, 29261810, 29427782].
PTGDS is in a complex with RELA.